MNXR155663: Diacyl sn glycerol lipase extracellular nC181d9

Reaction: 1 Acyl sn glycerol nC181d9 + (9Z)-octadecenoate = 1 2 Diacyl sn glycerol nC181d9 + H2O
Not balanced or not checked.
Compounds:
- 1 Acyl sn glycerol nC181d9 (MNXM1091643; biggM:1ag181d9)
- (9Z)-octadecenoate (MNXM1364393; chebi:30823), C18H33O2, charge -1, SMILES CCCCCCCC/C=C\CCCCCCCC(=O)[O-]
- 1 2 Diacyl sn glycerol nC181d9 (MNXM1092760; biggM:dag181d9)
- H2O (WATER; mnx:WATER), H2O, charge 0, SMILES [H]O[H]

The same reaction in each source database:
- BiGG DAGLIPA181d9ex (Diacyl sn glycerol lipase extracellular nC181d9): H+ + Octadecenoate (n-C18:1) + 1 Acyl sn glycerol  nC181d9 = H2O H2O + 1 2 Diacyl sn glycerol  nC181d9
